(-)-camphor biosynthesis

Organisms with evidence: Tanacetum balsamita, Tanacetum vulgare
Source: PlantCyc 17.0

Reaction steps:
1. geranyl pyrophosphate => --bornyl-pyrophosphate (EC 5.5.1.22; RXN-13002)
   enzyme: (-)-bornyl diphosphate synthase [Tanacetum vulgare], gene not recorded (protein (-)-bornyl pyrophosphate synthase); evidence: PMID 3997807, 3970524. Note: Tracer isotope studies were used to show that immature tansy leaves catalyze the cyclization of geranyl diphosphate (GPP) into (-)-bornyl-diphosphate. A soluble enzyme preparation from immature leaves converted labeled GPP into (-)-borneol in the presence of MgCl2. (-)-bornyl-diphosphate was established as an intermediate in this process. The labeling pattern was identical to that observed previously for the (+) isomer using enzymes from sage (see (+)-camphor biosynthesis), suggesting the same mechanism of cyclization, but of opposite enantiospecificity. The enzyme was partially purified, and found to be a soluble enzyme with a molecular weight of 70 kDa.
2. --bornyl-pyrophosphate + H2O => (-)-borneol + pyrophosphate (EC 3.1.3; RXN-13047)
   enzyme: (-)-bornyl diphosphate hydrolase [Tanacetum vulgare], gene not recorded (protein (-)-bornyl pyrophosphate hydrolase); evidence: PMID 3970524. Note: A soluble enzyme preparation from immature leaves converted labeled geranyl diphosphate into (-)-borneol in the presence of MgCl2. (-)-bornyl-diphosphate was established as an intermediate in this process. The labeling pattern was identical to that observed previously for the (+) isomer using enzymes from sage (see (+)-camphor biosynthesis), suggesting the same mechanism of cyclization, but of opposite enantiospecificity.
3. (-)-borneol + NAD+ => (S)-camphor + NADH + H+ (EC 1.1.1.227; --BORNEOL-DEHYDROGENASE-RXN)
   enzyme: (-)-borneol dehydrogenase [Tanacetum vulgare], gene not recorded; evidence: PMID 3310901. Note: (-)-borneol dehydrogenase was partially purified from tansy (Tanacetum vulgare) leaves and shown to differ from alcohol dehydrogenase. The enzyme, which had a molecular weight of 66.5 kDa, preferred NAD to NADP, although at saturating concentrations of the pyrimidine nucleotides no significant differences in the reaction rate were observed. The initial report suggested that the enzyme was also responsible for the reduction of (+)-thujan-3-ol, but subsequent study found that two different enzymes are responsible for these activities.

Identifier: PWY-6991
Pathway class: Camphor Biosynthesis
Linked pathways: geranyl pyrophosphate -> geranyl pyrophosphate biosynthesis
Expected taxonomic range: Viridiplantae
References: PMID 3997807, 5532413, 4552632, 3970524

Summary:
Camphor is a bicyclic monoterpene with a characteristic pungent odor and taste. Two enantiomers occur naturally - (+)-camphor, which is produced by several trees, including the camphor tree (Cinnamomum camphora), and (-)-camphor, which is found in essential oils of several plants [PMID 5532413] (see (-)-camphor biosynthesis). Tansy (Tanacetum vulgare) produces (-)-camphor along with (+)-thujan-3-one as its major essential-oil components [PMID 4552632]. A (-)-borneol dehydrogenase enzyme that produced (-)-camphor from (-)-borneol has been partially purified from this plant. Tracer isotope studies have shown that tansy leaves catalyze the cyclization of geranyl diphosphate to (-)-bornyl-diphosphate and the hydrolysis of the latter to (-)-borneol [PMID 3997807, 3970524]. The labeling pattern was identical to that observed previously for the (+) isomer using enzymes from sage (see (+)-camphor biosynthesis), suggesting the same mechanism of cyclization, but of opposite enantiospecificity, operates in tansy [PMID 3970524].
